Receptor: Glp2r
Organism: Mus musculus
Protein name: Glucagon-like peptide 2 receptor

Ligands in cell-cell communication lists:
1. Gcg (Pro-glucagon): listed by Baccin 2020, Cain 2020, CellChatDB v2, CellTalkDB, ConnectomeDB2025, NicheNet v1, OmniPath ligrecextra, Skelly 2018, Yuzwa 2016; GCG signalling; secreted signaling; KEGG: mmu04080; inferred from the human pair; stimulation; secreted ligand; curators' verdict: not expressed; PMID 30863364, 11738243, 9990065, 33239759, 24990862
2. Calm1 (Calmodulin-1): listed by Cain 2020, NicheNet v1, OmniPath ligrecextra; predicted; PMID 32196115, 15670850
3. Adcyap1 (Pituitary adenylate cyclase-activating polypeptide): listed by NicheNet v1; predicted
4. Adm (Pro-adrenomedullin): listed by NicheNet v1; predicted
5. Adm2 (Protein ADM2): listed by NicheNet v1; predicted
6. Avp (Vasopressin-neurophysin 2-copeptin): listed by NicheNet v1; predicted
7. Calca (Calcitonin gene-related peptide 1): listed by NicheNet v1; predicted
8. Calcb (Calcitonin gene-related peptide 2): listed by NicheNet v1; predicted
9. Cga (Glycoprotein hormones alpha chain): listed by NicheNet v1; predicted
10. Crh (Corticotropin-releasing hormone): listed by NicheNet v1; predicted
11. Fshb (Follitropin subunit beta): listed by NicheNet v1; predicted
12. GLP2: listed by Yuzwa 2016
13. Ghrh (Somatoliberin): listed by NicheNet v1; predicted
14. Gip (Gastric inhibitory polypeptide): listed by NicheNet v1; predicted
15. Iapp (Islet amyloid polypeptide): listed by NicheNet v1; predicted
16. Insl3 (Insulin-like 3): listed by NicheNet v1; predicted
17. Lhb (Lutropin subunit beta): listed by NicheNet v1; predicted
18. Nps (Neuropeptide S): listed by NicheNet v1; predicted
19. Pomc (Pro-opiomelanocortin): listed by NicheNet v1; predicted
20. Pth (Parathyroid hormone): listed by NicheNet v1; predicted
21. Pth2 (Tuberoinfundibular peptide of 39 residues): listed by NicheNet v1; predicted
22. Pthlh (Parathyroid hormone-related protein): listed by NicheNet v1; predicted
23. Rln1 (Prorelaxin 1): listed by NicheNet v1; predicted
24. Rln3 (Relaxin-3): listed by NicheNet v1; predicted
25. Sct (Secretin): listed by NicheNet v1; predicted
26. Tshb (Thyrotropin subunit beta): listed by NicheNet v1; predicted
27. Vip (VIP peptides): listed by NicheNet v1; predicted